TADA3 (transcriptional adaptor 3)
Signalling relations curated in SPIKE. Organism: Homo sapiens.

- Member of: ATAC-type  (complex); ATAC-(p/CAF) (complex); PCAF (complex); TFTC (complex); STAGA (complex)
- Interacts with: ING5 (IP) [PMID 15383276, 16713569]; ZNF7 (IP) [PMID 16169070]; RARA (IP) [PMID 12235159, 16713569]; SGF29 (Y2H) [PMID 17145710]; RXRA (IP) [PMID 16189514]; HSPA8 (IP) [PMID 16169070]; EP300 (IP) [PMID 16713569]; BRCA1 (Y2H) [PMID 17145710]; MAGEH1 (IP) [PMID 15383276, 16713569]; ESR1 (IP) [PMID 16713569]; RFX1 (IP) [PMID 16169070]; XRCC6 (IP) [PMID 15383276, 16713569]; EIF3J (IP) [PMID 16169070]; PIAS4 (IP) [PMID 15383276, 16713569]; SAP18 (IP) [PMID 16169070]; TP53 (IP) [PMID 16713569]; TADA2A (IP) [PMID 16189514]; ADPGK (IP) [PMID 16169070, 16713569]; USP5 (IP) [PMID 16189514]